Pathway figure: Regulating signal pathway related to gastric lipase (LIPF) and diacylglycerol kinase A (DGKA) in gastric cancer (GC)
Paper: Decreased LIPF expression is correlated with DGKA and predicts poor outcome of gastric cancer. Yi Kong, et al. Oncol Rep. 2016 Oct;36(4):1852-1860. PMC5022960, F4
Text mining of the figure suggests these Homo sapiens genes: LIPF, NPAS2, DGKA, CLOCK, ARNT, CEBPB, MYOD1, HDAC1

Caption: Potential regulating signal pathway related to gastric lipase (LIPF) and diacylglycerol kinase α (DGKA) in gastric cancer (GC). LIPF degrade 1,2-diacyl-sn-glycerol into fatty acid for subsequent fatty degradation. DGKA phosphorylated this substrate of LIPF for glycerophospholipid metabolism. DGKA regulated Hif-1α and mTOR-SREBP pathways. Interestingly it also received feedback regulation from Hif-1α and SREBP. Analogical regulation manner existed in DEC1/2, regulation targets of Hif-1α and SREBP. They played a crucial role in circadian rhythm, tumor progenesis, which also regulated lipid metabolism. Theoretically, tumor cells demanded more lipids for membrane assemblage due to their exuberant proliferation.
